# The Synthetic Anthracene-bis-Urea Anion Carrier (AbU-AC) Family (TC 2.B.80)

Transporter Classification Database family. Class 2: Electrochemical Potential-driven Transporters; subclass 2.B: Nonribosomally synthesized porters.

The Synthetic Anthracene-bis-Urea Anion Carrier (AbU-AC) Family Synthetic anion carriers (anionophores) have potential as biomedical research tools and as treatments for conditions arising from defective natural transport systems (notably cystic fibrosis). Highly active anionophores that are readily accessible and easily deliverable are especially valuable. Work has resulted in steroid and trans-decalin based anionophores with exceptional activity for chloride/nitrate exchange in vesicles, but poor accessibility and deliverability (Dias et al. 2018). Anthracene 1,8-bisureas can fulfil all three criteria. In particular, a bis-nitrophenyl derivative is prepared in two steps from commercial starting materials, yet shows comparable transport activity to the best currently known. Moreover, unlike earlier highly active systems, it does not need to be preincorporated in test vesicles but can be introduced subsequent to vesicle formation. This transporter also shows the ability to transfer between vesicles, and is therefore uniquely effective for anion transport at low transporter loadings. Thus, that anthracene bisureas are promising candidates for application in biological research and medicine (Dias et al. 2018).